Ortholog: L-xylulose reductase
KEGG ortholog K28606
Symbol: LXR3
EC: 1.1.1.10

[Reactions catalysed]
Xylitol + NADP+ <=> L-Xylulose + NADPH + H+ (R01904)

[Pathways]
Pentose and glucuronate interconversions (map00040)
Metabolic pathways (map01100)

[Functional classification]
Enzymes > 1. Oxidoreductases > 1.1  Acting on the CH-OH group of donors > 1.1.1  With NAD+ or NADP+ as acceptor > 1.1.1.10  L-xylulose reductase

[Cross-references]
COG: COG1028
GO: 0050038

[References]
Metz B et al. A novel L-xylulose reductase essential for L-arabinose catabolism in Trichoderma reesei. Biochemistry 52:2453-60 (2013) PMID:23506391
